Curated chemical-gene interactions, Comparative Toxicogenomics Database
Organism: Caenorhabditis elegans

The compound results in increased expression of mRNA:
- daf-16, hsp-16.2, sod-3 (PMID 34338272)

The compound results in decreased expression of mRNA:
- age-1, daf-2 (PMID 34338272)

The compound results in increased expression of protein:
- hsp-16.2, sod-3 (PMID 34338272)

Interactions in context:
- AGE-1 gene mutant form results in decreased susceptibility to the compound (PMID 34338272)
- AKT-1 gene mutant form results in decreased susceptibility to the compound (PMID 34338272)
- the compound results in increased expression of and affects the localization of DAF-16 protein (PMID 34338272)
- DAF-16 gene mutant form results in decreased susceptibility to the compound (PMID 34338272)
- DAF-2 gene mutant form results in decreased susceptibility to the compound (PMID 34338272)
- SGK-1 gene mutant form results in decreased susceptibility to the compound (PMID 34338272)

Effects on cell and tissue processes:
- the compound affects determination of adult lifespan (PMID 34338272)
- AGE-1 gene mutant form inhibits the reaction [the compound affects determination of adult lifespan] (PMID 34338272)
- AKT-1 gene mutant form inhibits the reaction [the compound affects determination of adult lifespan] (PMID 34338272)
- DAF-16 gene mutant form inhibits the reaction [the compound affects determination of adult lifespan] (PMID 34338272)
- DAF-2 gene mutant form inhibits the reaction [the compound affects determination of adult lifespan] (PMID 34338272)
- SGK-1 gene mutant form inhibits the reaction [the compound affects determination of adult lifespan] (PMID 34338272)
- the compound results in decreased multicellular organism aging (PMID 34338272)
- the compound results in increased negative regulation of insulin-like growth factor receptor signaling pathway (PMID 34338272)
- the compound results in increased positive regulation of pharyngeal pumping, in Pharyngeal Muscles (PMID 34338272)

Compound: 3,5-dicaffeoylquinic acid (MeSH C100434)
